UDP-alpha-D-glucuronate biosynthesis in Pongo abelii (Sumatran orangutan) (Pongo pygmaeus abelii)

Class: Nucleotide-sugar biosynthesis

Sub-pathway: UDP-alpha-D-glucuronate from UDP-alpha-D-glucose
Step 1 of 1: UDP-glucose 6-dehydrogenase, gene UGDH, UniProt Q5R7B3, EC 1.1.1.22
  UDP-alpha-D-glucose + 2 NAD(+) + H2O = UDP-alpha-D-glucuronate + 2 NADH + 3 H(+) [RHEA:23596]
  Regulation: UDP-alpha-D-xylose (UDX) acts as a feedback inhibitor. It binds at the same site as the substrate, but functions as allosteric inhibitor by triggering a conformation change that disrupts the active hexameric ring structure and gives rise to an inactive, horseshoe-shaped hexamer.
  Evidence for the pathway: by similarity
